contactin 3/4/5/6
KEGG ortholog K06761
Symbol: CNTN3_4_5_6

## Functional classification
- KEGG Orthology (KO) > Brite Hierarchies > Protein families: signaling and cellular processes > Cell adhesion molecules
- KEGG Orthology (KO) > Brite Hierarchies > Protein families: signaling and cellular processes > Glycosylphosphatidylinositol (GPI)-anchored proteins
- Cell adhesion molecules > Immunoglobulin superfamily > Contactins
- Glycosylphosphatidylinositol (GPI)-anchored proteins > Others

## Genes in model organisms
- Homo sapiens (human): CNTN4, CNTN6, CNTN3, CNTN5
- Mus musculus (house mouse): Cntn3, Cntn5, Cntn4, Cntn6
- Drosophila melanogaster (fruit fly): Cont
- Rattus norvegicus (rat): Cntn5, Cntn4, Cntn6, Cntn3
- Danio rerio (zebrafish): cntn3a.2, cntn6, cntn5, cntn3b, cntn3a.1, cntn4

## References
- Yoshihara Y et al. BIG-1: a new TAG-1/F3-related member of the immunoglobulin superfamily with neurite outgrowth-promoting activity. Neuron 13:415-26 (1994) PMID:8060619
- Hansford LM et al. Cloning and characterization of the human neural cell adhesion molecule, CNTN4 (alias BIG-2). Cytogenet Genome Res 101:17-23 (2003) doi:10.1159/000073412
- Kamei Y et al. Human NB-2 of the contactin subgroup molecules: chromosomal localization of the gene (CNTN5) and distinct expression pattern from other subgroup members. Genomics 69:113-9 (2000) doi:10.1006/geno.2000.6310
- Lee S et al. Expression and regulation of a gene encoding neural recognition molecule NB-3 of the contactin/F3 subgroup in mouse brain. Gene 245:253-66 (2000) doi:10.1016/S0378-1119(00)00031-7
- Faivre-Sarrailh C et al. Drosophila contactin, a homolog of vertebrate contactin, is required for septate junction organization and paracellular barrier function. Development 131:4931-42 (2004) doi:10.1242/dev.01372
